azurin precursor (azu, PA4922)

Organism: Pseudomonas aeruginosa PAO1
Location: Periplasmic
Specific function: transition metal ion binding, zinc ion binding, copper ion binding